Biosynthesis of unsaturated fatty acids in Chlamydomonas reinhardtii
Subsystem of iRC1080, a genome-scale metabolic model of Chlamydomonas reinhardtii. It holds 12 reactions and 12 genes.

reaction | equation | compartment | EC | gene rule | PMID
3-oxoacyl-CoA synthase (18:0) | Malonyl CoA C24H33N7O19P3S + Palmitoyl-CoA (n-C16:0CoA) → 3-Oxooctadecanoyl-CoA + CO2 + CoA | cytosol | 2.3.1.199 | CRv4_Au5_s16_g6129_t1 or CRv4_Au5_s17_g7486_t2 | -
3-oxoacyl-CoA reductase (18:0) | 3-Oxooctadecanoyl-CoA + H+ + NADPH → (S)-3-Hydroxyoctadecanoyl-CoA + NADP+ | cytosol | 1.1.1.330 | CRv4_Au5_s3_g10590_t1 | -
3-hydroxyacyl-CoA dehydratase (3-hydroxyoctadecanoyl-CoA) | (S)-3-Hydroxyoctadecanoyl-CoA → H2O + Trans-Octadec-2-enoyl-CoA | cytosol | 4.2.1.134, 4.2.1.17 | CRv4_Au5_s3_g11300_t1 | -
Trans-2-enoyl-CoA reductase (18:0) (NADPH) | H+ + NADPH + Trans-Octadec-2-enoyl-CoA → NADP+ + Stearoyl-CoA (n-C18:0CoA) | cytosol | 1.3.1.38, 1.3.1.93 | CRv4_Au5_s14_g5362_t1 | -
Stearoyl-CoA delta9-desaturase | 2 Ferrocytochrome b5 + 2 H+ + O2 + Stearoyl-CoA (n-C18:0CoA) → 2 Ferricytochrome b5 + 2 H2O + (9Z)-octadecenoyl-coa | cytosol | 1.14.19.1 | CRv4_Au5_s13_g4561_t1 or CRv4_Au5_s13_g4791_t1 or CRv4_Au5_s16_g6245_t1 or CRv4_Au5_s16_g6246_t1 or CRv4_Au5_s16_g6247_t1 | -
Fatty-acyl-CoA hydrolase (18:1(9Z)) | H2O + (9Z)-octadecenoyl-coa → CoA + H+ + Octadecenoate (18:1(9Z)) | cytosol | - | CRv4_Au5_s1_g1713_t1 | -
Fatty-acid-CoA thioesterase (octadecanoate) | H2O + Stearoyl-CoA (n-C18:0CoA) → CoA + H+ + Octadecanoate (n-C18:0) | cytosol | 3.1.2.2 | CRv4_Au5_s1_g1713_t1 | -
Fatty-acid-CoA thioesterase (hexadecanoate) | H2O + Palmitoyl-CoA (n-C16:0CoA) → CoA + H+ + Hexadecanoate (n-C16:0) | cytosol | 3.1.2.22, 3.1.2.2 | CRv4_Au5_s1_g1713_t1 | -
Linoleoyl-CoA hydrolase (18:2(9Z,12Z)) | H2O + Linoleic coenzyme A → CoA + H+ + Linoleic acid (all cis C18:2) n-6 | cytosol | 3.1.2.2 | CRv4_Au5_s1_g1713_t1 | -
Alpha-Linolenoyl-CoA hydrolase (18:3(9Z,12Z,15Z)) | H2O + Alpha-Linolenoyl-CoA → CoA + H+ + Alpha-Linolenic acid, C18:3, n-3 | cytosol | 3.1.2.2 | CRv4_Au5_s1_g1713_t1 | -
Linoleoyl-CoA, hydrogen-donor:oxygen oxidoreductase | H+ + Linoleic coenzyme A + NADH + O2 → 2 H2O + Gamma-linolenoyl-CoA + NAD+ | cytosol | - | CRv4_Au5_s1_g1719_t1 | -
Gamma-Linolenoyl-CoA hydrolase (18:3(6Z,9Z,12Z)) | H2O + Gamma-linolenoyl-CoA → CoA + H+ + Gamma-linolenic acid | cytosol | 3.1.2.2 | CRv4_Au5_s1_g1713_t1 | -